Module: Multidrug resistance, efflux pump QacA
KEGG module M00714
Class: Signature modules > Gene set > Drug resistance

Required orthologs, block by block:
Step 1: TetR/AcrR family transcriptional regulator, repressor for qacA (qacR, K18938)
Step 2: MFS transporter, DHA2 family, multidrug resistance protein (smvA, qacA, K08167)

Logical definition:
K18938 K08167

Organisms with the complete set:
- 13 genomes: Bacteria 13
- Including Staphylococcus aureus subsp. aureus Mu50 (MRSA/VISA), Staphylococcus aureus subsp. aureus JKD6008 (MRSA/VISA), Staphylococcus aureus subsp. aureus TW20 (MRSA), Staphylococcus aureus subsp. aureus Z172 (MRSA/VISA), Staphylococcus aureus subsp. aureus ST228/10388 (MRSA), Staphylococcus aureus subsp. aureus ST228/10497 (MRSA)

References:
- Grkovic S et al. QacR is a repressor protein that regulates expression of the Staphylococcus aureus multidrug efflux pump QacA. J Biol Chem 273:18665-73 (1998) PMID:9660841
- Costa SS et al. Multidrug Efflux Pumps in Staphylococcus aureus: an Update. Open Microbiol J 7:59-71 (2013) doi:10.2174/1874285801307010059
